Geraniol degradation in Xylella fastidiosa
Subsystem of Oliveira2022 - GSM Model of the Xylella fastidiosa’s_iMS508 (BioModels MODEL2205020002), a genome-scale metabolic model of Xylella fastidiosa. It holds 1 reaction and 1 gene.

1. (2E)-5-Methylhexa-2,4-dienoyl-CoA+H2O<=>3-Hydroxy-5-methylhex-4-enoyl-CoA (R08093__cytop), EC 4.2.1.17
   (2E)-5-Methylhexa-2,4-dienoyl-CoA + H2O <-> 3-Hydroxy-5-methylhex-4-enoyl-CoA  (cytoplasmic)
   Genes: B9J09_RS09120